MNXR170223: reaction in the MetaNetX namespace

Reaction: [ribosomal protein uS12]-L-proline + 2-oxoglutarate + O2 = [ribosomal protein uS12]-(3S)-3-hydroxy-L-proline + CO2 + succinate
Not balanced or not checked.
Compounds:
- [ribosomal protein uS12]-L-proline (MNXM1090746; rheaG:13816)
- 2-oxoglutarate (MNXM1368744; chebi:16810), C5H4O5, charge -2, SMILES O=C([O-])CCC(=O)C(=O)[O-]
- O2 (MNXM735438; chebi:15379), O2, charge 0, SMILES O=O
- [ribosomal protein uS12]-(3S)-3-hydroxy-L-proline (MNXM1090748; rheaG:13818)
- CO2 (MNXM13; chebi:16526), CO2, charge 0, SMILES O=C=O
- succinate (MNXM25; chebi:30031), C4H4O4, charge -2, SMILES O=C([O-])CCC(=O)[O-]

The same reaction in each source database:
- Rhea 54156: [ribosomal protein uS12]-L-proline + 2-oxoglutarate + O2 = [ribosomal protein uS12]-(3S)-3-hydroxy-L-proline + succinate + CO2
